MDH1
Type: protein
Organism: Homo sapiens
Identifier: P40925
Protein name: Malate dehydrogenase, cytoplasmic

Curated causal relations that act on it:
- CARM1 (Histone-arginine methyltransferase CARM1) down-regulates the activity of MDH1 by acetylation at Arg230 (FVTTVQQrGAAVIKA).
  Evidence (PMID 27840030; Homo sapiens): Arginine Methylation of MDH1 by CARM1 Inhibits Glutamine Metabolism and Suppresses Pancreatic Cancer Arginine methylation at R248 negatively regulates MDH1 activity PRMT4/CARM1 methylates MDH1 at R248 and inhibits its dimerization